USP14 (ubiquitin specific peptidase 14 (tRNA-guanine transglycosylase))
Signalling relations curated in SPIKE. Organism: Homo sapiens.

- Upstream: MYC activates (+) USP14 by transcription regulation. MYC putative target genes [Zeller 2006, PMID 17093053]
- Interacts with: HLA-B (Y2H) [PMID 17145710]; PPP3CA [PMID 19896943]